Organism: Homo sapiens
Source: HGNC, mainclass

Members (3):
- CRISP1, CRISP2, CRISP3

Category: Cysteine rich secretory protein family